# Glycine regulon

Organism: Cupriavidus taiwanensis
Source: RegPrecise 3
Regulator type: RNA regulatory element
Size: 5 genes in 2 operons
Method: comparative genomics reconstruction; positions are relative to the first gene's start codon

Regulated operons:
Operon gcvT-gcvH-gcvP-sdaA
  Element: GCATCCGACCGGGAG... at -328 (score 49.6); TGCCGCACTCTGGAG... at -219 (score 38.3)
  gcvT (RALTA_A3074): Aminomethyltransferase (glycine cleavage system T protein) (EC 2.1.2.10)
  gcvH (RALTA_A3075): Glycine cleavage system H protein
  gcvP (RALTA_A3076): Glycine dehydrogenase [decarboxylating] (glycine cleavage system P protein) (EC 1.4.4.2)
  sdaA (RALTA_A3077): L-serine dehydratase (EC 4.3.1.17)
Operon dadA
  Element: CAGCGTGATGCAGGG... at -277 (score 44.9); GTCAGTGCACTCTGA... at -178 (score 32.2)
  dadA (RALTA_B0324): D-amino acid dehydrogenase small subunit (EC 1.4.99.1)

Biological process: Glycine metabolism
Effector: Glycine
Regulator family: RF00504
Regulog: Glycine - Ralstonia
